Decreased,  plasma 11-ketotestosterone level
Key event 1756, AOP-Wiki

Level of organisation: Tissue
Organ: blood plasma
Component: process androgen biosynthetic process (GO:0006702), object 11-Keto-testosterone (CHEBI:34133), action decreased
Upstream events: Decreased, cholesterol; Inhibition of 11β-HSD; Cortisol and 11β-(OH) testosterone decreased
Downstream events: Impaired, Spermatogenesis; Decreased spermatogenesis
Taxa (evidence): teleost fish (high), Order carcharhiniformes (moderate), mammals (low)
Life stages: Juvenile (moderate), Adult, reproductively mature (high), Larvae (moderate)
Sex: Male (high), Female (high)

Part of:
- PPARalpha Agonism Leading to Decreased Viable Offspring via Decreased 11-Ketotestosterone (AOP 323, as key event)
- Inhibition of 11β-Hydroxysteroid Dehydrogenase leading to decreased population trajectory (AOP 348, as key event)
- Inhibition of 11β-hydroxylase leading to decresed population trajectory (AOP 349, as key event)

How it works:
11-ketotestosterone (11KT; CAS 564-35-2 | DTXSID8036499) is an oxygenated steroidal androgen with a keto group at the C11 position (Pretorius et al. 2017).
11-ketotestosterone is a dominant androgen in teleost fish (Borg 1994). It is synthesized from testosterone using the enzymes CYP11b1 and HSD11b (Yazawa et al., 2008; Swart et al., 2013). Zebrafish studies also show that cyp17a1 and cyp11c1 knockouts have dramatically reduced levels of 11KT (Shu et al., 2020; Zhang et al., 2020)
11KT is also produced by other vertebrates, although the site of its biosynthesis and physiological signficance in different taxa can vary widely. In humans, 11KT is primarily synthesized in the adrenal glands (Pretorius et al. 2017; Turcu et al. 2018).
Although mutations in the mettl3 gene usually cause embryonic lethality, one particular mutation in non-lethal and causes significantly reduced 11KT levels in zebrafish (Xia et al., 2018)

How it is measured or detected:
11KT production can be measured in an ex vivo steroidogenesis assay using the organism's gonad after it has been exposed to a compound.
The concentration of 11KT can be measured in a radioimmunoassay or enzyme-linked immunosorbent assay (ELISA).
Several papers show that in fish, 11KT is correlated with testosterone levels (Spanò et al., 2004; Maclatchy & Vanderkraak, 1995; Lorenzi et al., 2008).

Taxonomic applicability:
Taxanomic Applicability: Most understand of 11KT comes from studies involving teleost fish as it is their dominant androgen. Some studies have measured 11KT in sharks of the order carcharhiniformes, but there is less research in this area (Manire et al., 1999; Garnier et al. 1999; Mills et al. 2010). Many mammals possess the genes necessary to produce 11KT (NCBI), but 11KT may not be as relevant when it’s not the dominant androgen.
Sex Applicability: Males and females use the same biological processes to produce steroids. However, sexual dimorphism in 11KT production varies between species. In humans, plasma levels of 11KT do not differ between sexes (Imamichi et al., 2016). In Zebrafish, gonad levels of 11KT are approximately two magnitudes higher in males than females (Wang & Orban, 2007). Of the 30 other fish species sampled by Lokman et al. (2002), 11KT levels are typically dramatically lower in females than in males, but a few species of the order Perciformes show no sexual dimorphism.
Life Stage Applicability: 11KT can be measured in fish larvae however individuals must be pooled for sufficient sample size (Hattori et al., 2009). Lokman et al. (2002) measured plasma levels of 11-KT in several species of juvenile and adult fish. 11KT levels tend to be higher in males although some fish species don’t show sexual dimorphism. Levels of 11KT in juveniles are similar to levels in females regardless of if the species shows sexual dimorphism in 11KT levels. In males, 11KT increases for spawning and decreases afterwards (Kindler et al., 1989; Páll et al., 2002). Because of it’s involvement in reproduction, 11KT levels may not be meaningful in juveniles.

References:
Borg, B. (1994). Androgens in teleost fishes. Comparative Biochemistry and Physiology Part C: Pharmacology, Toxicology and Endocrinology, 109(3), 219-245.
Fraz, S. et al. (2018) “Gemfibrozil and carbamazepine decrease steroid production in zebrafish testes (Danio rerio)”, Aquatic Toxicology, Vol. 198, Elsevier, pp. 1-9. https://doi.org/10.1016/j.aquatox.2018.02.006
Golshan, M. & S.M.H. Alvai (2019) “Androgen signaling in male fishes: Examples of anti-androgenic chemicals that cause reproductive disorders”, Theriogenology, Vol. 139, Elsevier, pp. 58-71. https://doi.org/10.1016/j.theriogenology.2019.07.020
Hattori, R.S. et al. (2009) “Cortisol-induced masculinization: Does thermal stress affect gonadal fate in pejerrey, a teleost fish with temperature-dependent sex determination?”, PLoS ONE, Vol. 4(8), pp. 1-7. doi:10.1371/journal.pone.0006548
Imamichi, Y. et al. (2016) “11-Ketotestosterone is a major androgen produced in human gonads”, The Journal of Clinical Endocrinology & Metabolism, Vol. 101(10), Oxford Academic, pp. 3582-3591. https://doi.org/10.1210/jc.2016-2311
Kindler, P. M. et al. (1989) “Serum 11-ketotestosterone and testosterone concentrations associated with reproduction in male bluegill (Lepomis macrochirus: Centrarchidae)”, General and Comparative Endocrinology, Vol. 75(3), Elsevier, pp. 446-453. https://doi.org/10.1016/0016-6480(89)90180-9
Lee, G. et al. (2019) “Effects of gemfibrozil on sex hormones and reproduction related performances of Oryzias latipes following long-term (155 d) and short-term (21 d) exposure”, Ecotoxicology and Environmental Safety, Vol. 173, Elsevier, pp. 174-181. https://doi.org/10.1016/j.ecoenv.2019.02.015
Lokman, P.M. et al. (2002) “11-Oxygenated androgens in female teleosts: prevalence, abundance, and life history implications”, General and Comparative Endocrinology, Vol. 129, Academic Press, pp. 1-12. doi: 10.1016/s0016-6480(02)00562-2
Lorenzi, V. et al. (2008) “Diurnal patterns and sex differences in cortisol, 11-ketotestosterone, testosterone, and 17β-estradiol in the bluebanded goby (Lythrypnus dalli)”, General and Comparative Endocrinology, Vol. 155(2)., Elsevier, pp. 438-446. https://doi.org/10.1016/j.ygcen.2007.07.010
MacLatchy, D.L. and G.J. Vanderkraak (1995) “The phytoestrogen β-sitosterol alters the reproductive endocrine status of goldfish”, Toxicology and Applied Pharmacology, Vol. 134(2), Elsevier, pp. 305-312. https://doi.org/10.1006/taap.1995.1196
Manire, C.A., L.E. Rasmussen & T.S. Gross (1999) “Serum steroid hormones including 11-ketotestosterone, 11-ketoandrostenedione, and dihydroprogesterone in juvenile and adult bonnethead sharks, Sphyrna tiburo”, Journal of Experimental Zoology, Vol. 284(5), Wiley-Blackwell, pp. 595-603. DOI: 10.1002/(sici)1097-010x(19991001)284:5<595::aid-jez15>3.0.co
Páll, M. K., I. Mayer and B. Borg (2002) “Androgen and behavior in the male three-spined stickleback, Gasterosteus aculeatus I. – Changes in 11-ketotestosterone levels during nesting cycle”, Hormones and Behavior, Vol. 41(4), Elsevier, pp. 377-383. https://doi.org/10.1006/hbeh.2002.1777
Pretorius, E, Arlt, W & Storbeck, K-H 2016, 'A new dawn for androgens: novel lessons from 11-oxygenated C19 steroids', Molecular and Cellular Endocrinology. https://doi.org/10.1016/j.mce.2016.08.014
Shu, T. et al. (2020) “Zebrafish cyp17a1 knockout reveals that androgen-mediated signaling is important for male brain sex differentiation”, General and Comparative Endocrinology, Vol. 295. doi:10.1016/j.ygcen.2020.113490
Singh, P.B. & V. Singh (2008) “Cypermethrin induced histological changes in gonadotrophic cells, liver, gonads, plasma levels of estradiol-17beta and 11-ketotestosterone, and sperm motility in Heteropneustes fossilis (Bloch)”, Chemosphere, Vol. 72(3), Elsevier, pp. 422-431. DOI: 10.1016/j.chemosphere.2008.02.026
Spanó, L. et al. (2004) “Effects of atrazine on sex steroid dynamics, plasma vitellogenin concentration and gonad development in adult goldfish (Carassius auratus)”, Aquatic Toxicology, Vol. 66(4), Elsevier, pp. 369-379. https://doi.org/10.1016/j.aquatox.2003.10.009
Swart, A.C. et al. (2013) “11β-hydroxyandrostenedione, the product of androstenedione metabolism in the adrenal, is metabolized in LNCaP cells by 5α-reductase yielding 11β-hydroxy-5α-androstanedione”, The Journal of Steroid Biochemistry and Molecular Biology, Vol 138, Elsevier, pp. 132-142. https://doi.org/10.1016/j.jsbmb.2013.04.010
Turcu AF, Nanba AT, Auchus RJ. The Rise, Fall, and Resurrection of 11-Oxygenated Androgens in Human Physiology and Disease. Horm Res Paediatr. 2018;89(5):284-291. doi: 10.1159/000486036. Epub 2018 May 9. PMID: 29742491; PMCID: PMC6031471.
Velasco-Santamaría, Y.M. et al. (2011) “Bezafibrate, a lipid-lowering pharmaceutical, as a potential endocrine disruptor in male zebrafish (Danio rerio)”, Aquatic Toxicology, Vol. 105, Elsevier, pp. 107-118. doi:10.1016/j.aquatox.2011.05.018
Wang, X.G. and L. Orban (2007) “Anti-Müllerian hormone and 11β-hydroxylase show reciprocal expression to that of aromatase in the transforming gonad of zebrafish males”, Developmental Dynamics, Vol 236(5), Wiley-Liss, pp. 1329-1338. https://doi.org/10.1002/dvdy.21129
Xia, H. et al. (2018) “Mettl3 mutation disrupts gamete maturation and reduced fertility in zebrafish”, Genetics, Vol. 208(2), Genetics Society of America, pp. 729-743. DOI: 10.1534/genetics.117.300574
Yazawa, T. (2008) “Cyp11b1 is induced in the murine gonad by luteinizing hormone/human chorionic gonadotropin and involved in the production of 11-ketotestosterone, a major fish androgen: Conservation and evolution of the androgen metabolic pathway”, Endocrinology, Vol. 149(4), Oxford Academy, pp. 1786-1792. https://doi.org/10.1210/en.2007-1015
Zheng, Q. et al. (2020) “Loss of cyp11c1 causes delayed spermatogenesis due to the absence of 11-ketotestosterone", Journal of Endocrinology, Vol. 244(3), Bioscientifica, pp. 487-499. https://doi.org/10.1530/JOE-19-0438